Pathway figure: Prognostic value of plasma phenylalanine and gut microbiota-derived metabolite phenylacetylglutamine in coronary in-stent restenosis
Paper: Prognostic value of plasma phenylalanine and gut microbiota-derived metabolite phenylacetylglutamine in coronary in-stent restenosis. Yuan Fu, et al. Front Cardiovasc Med. 2022;9:944155. PMC9468445, F1

Caption: Proposed metabolic pathway for production of PAGln.
